Reaction catalysed:
- 2 reduced [2Fe-2S]-[ferredoxin] + NADH + 2 NADP(+) + H(+) = 2 oxidized [2Fe-2S]-[ferredoxin] + NAD(+) + 2 NADPH
Rhea reactions: 2 reduced [2Fe-2S]-[ferredoxin] + NADH + 2 NADP(+) + H(+) = 2 oxidized [2Fe-2S]-[ferredoxin] + NAD(+) + 2 NADPH (RHEA:47000)

This is EC 1.6.1.4, NAD(P)(+) transhydrogenase (ferredoxin).
Class: Oxidoreductases (EC 1.-.-.-) > Acting on NADH or NADPH (EC 1.6.-.-) > With NAD(+) or NADP(+) as acceptor (EC 1.6.1.-)
Comments:
- The iron-sulfur flavoprotein complex, isolated from the bacterium Clostridium kluyveri, couples the exergonic reduction of NADP(+) with reduced ferredoxin and the endergonic reduction of NADP(+) with NADH.
